TRIO (Homo sapiens): relations recorded in PhosphoSitePlus

TRIO has its phosphorylation controlled by PTK2 [PMID 12551902].